LMOD1: pathway-derived functional interactions
Reactome functional interaction network. Organism: Homo sapiens.

- LMOD1 is acted on by [catalysis, same complex, shared input] MYH11, MYL10, MYL11, MYL12A, MYL12B, MYL5, MYL6, MYL6B, MYL7, MYL9.
- LMOD1 is functionally linked, without direction, to [same complex] CALD1, ITGA1, ITGB5, PXN, SORBS1, SORBS3, TLN1, TPM1, TPM2, TPM3, TPM4, VCL.